TERF2 (Homo sapiens): relations recorded in PhosphoSitePlus

TERF2 has its phosphorylation controlled by CDK2 [PMID 15302935, 16964243, 18187866, 18669648, 18691976, 18847512 and 48 more]; MAPK1 [PMID 15302935, 16964243, 18187866, 18669648, 18691976, 18847512 and 48 more].